# Metabolic pathways (part 32 of 40)
KEGG reference pathway map01100

Further reactions:
- Sphingosine <=> Psychosine. Reaction R01928: UDP-alpha-D-galactose + Sphingosine <=> UDP + Psychosine [EC 2.4.1.23, 2.4.1.47]. Catalysed by ceramide galactosyltransferase (CGT, UGT8, K04628).
- Sphingosine <=> Sphingosine 1-phosphate. Reaction R06521: Sphingosine 1-phosphate + H2O <=> Sphingosine + Orthophosphate [EC 3.1.3.4, 3.1.3.-]. Catalysed by phospholipid phosphatase (PLPP1_2_3, K01080); sphingosine-1-phosphate phosphatase 1 (SGPP1, K04716); sphingosine-1-phosphate phosphotase 2 (SGPP2, K04717).
- Sphingosine <=> Psychosine. Reaction R13179: Psychosine + H2O <=> D-Galactose + Sphingosine [EC 3.2.1.46]. Catalysed by galactosylceramidase (GALC, K01202).
- N-Acylsphingosine <=> Glucosylceramide. Reaction R01498: Glucosylceramide + H2O <=> D-Glucose + N-Acylsphingosine [EC 3.2.1.45, 3.2.1.62]. Catalysed by glucosylceramidase (GBA, srfJ, K01201); non-lysosomal glucosylceramidase (GBA2, K17108).
- N-Acylsphingosine <=> Sphingomyelin. Reaction R01891: CDP-choline + N-Acylsphingosine <=> CMP + Sphingomyelin [EC 2.7.8.3]. Enzyme: ceramide cholinephosphotransferase.
- Sphingomyelin <=> Ceramide 1-phosphate. Reaction R02542: Sphingomyelin + H2O <=> Choline + Ceramide 1-phosphate [EC 3.1.4.41]. Catalysed by sphingomyelin phosphodiesterase D (SMaseD, K01123).
- N-Acylsphingosine <=> Sphingomyelin. Reaction R02541: Sphingomyelin + H2O <=> N-Acylsphingosine + Choline phosphate [EC 3.1.4.12]. Catalysed by sphingomyelin phosphodiesterase (sph, K01117); sphingomyelin phosphodiesterase (SMPD1, ASM, K12350); sphingomyelin phosphodiesterase 2 (SMPD2, K12351); sphingomyelin phosphodiesterase 3 (SMPD3, K12352); sphingomyelin phosphodiesterase 4 (SMPD4, K12353); ectonucleotide pyrophosphatase/phosphodiesterase family member 7 (ENPP7, K12354); sphingomyelin phosphodiesterase (spmT, K28874).
- N-Acylsphingosine <=> Galactosylceramide. Reaction R03617: Galactosylceramide + H2O <=> D-Galactose + N-Acylsphingosine [EC 3.2.1.46, 3.2.1.62]. Catalysed by galactosylceramidase (GALC, K01202).
- Galactosylceramide <=> GM4. Reaction R04018: Galactosylceramide + N-Acetylneuraminate <=> GM4 + H2O [EC 3.2.1.18]. Catalysed by sialidase-1 (NEU1, K01186); sialidase-2/3/4 (NEU2_3_4, K12357); sialidase (nanH, K23550).
- Galactosylceramide <=> Sulfatide. Reaction R04856: Sulfatide + H2O <=> Galactosylceramide + Sulfate [EC 3.1.6.1, 3.1.6.8]. Catalysed by arylsulfatase (atsA, aslA, K01130); arylsulfatase A (ARSA, K01134).
- N-Acylsphingosine <=> Ceramide 1-phosphate. Reaction R06522: Ceramide 1-phosphate + H2O <=> N-Acylsphingosine + Orthophosphate [EC 3.1.3.4, 3.1.3.-]. Catalysed by phospholipid phosphatase (PLPP1_2_3, K01080); sphingosine-1-phosphate phosphatase 1 (SGPP1, K04716); sphingosine-1-phosphate phosphotase 2 (SGPP2, K04717).
- N-Acylsphingosine <=> Sphingomyelin. Reaction R08969: N-Acylsphingosine + Phosphatidylcholine <=> Sphingomyelin + 1,2-Diacyl-sn-glycerol [EC 2.7.8.27]. Catalysed by sphingomyelin synthase / ceramide phosphoethanolamine synthase / phosphatidylethanolamine phospholipase C (SGMS, K04714).
- Reduced FMN <=> FMN. Reaction R05706: Reduced FMN + NADP+ <=> FMN + NADPH + H+ [EC 1.5.1.38, 1.5.1.39, 1.5.1.-]. Catalysed by FMN reductase (ssuE, msuE, K00299); FMN reductase (NADPH) (nfrA1, K19285); FMN reductase [NAD(P)H] (nfrA2, K19286).
- Reduced FMN <=> Dimethylbenzimidazole. Reaction R09083: Reduced FMN + Oxygen <=> Dimethylbenzimidazole + D-Erythrose 4-phosphate + H2O [EC 1.13.11.79]. Catalysed by 5,6-dimethylbenzimidazole synthase (bluB, K04719).
- Reduced FMN <=> Prenylated FMNH2. Reaction R11225: Dimethylallyl phosphate + Reduced FMN <=> Prenylated FMNH2 + Orthophosphate [EC 2.5.1.129]. Catalysed by flavin prenyltransferase (ubiX, bsdB, K03186).
- 2-Hydroxy-5-carboxymethylmuconate semialdehyde <=> 5-Carboxymethyl-2-hydroxymuconate. Reaction R04419: 2-Hydroxy-5-carboxymethylmuconate semialdehyde + NADP+ + H2O <=> 5-Carboxymethyl-2-hydroxymuconate + NADPH + H+ [EC 1.1.1.312]. Catalysed by 2-hydroxy-4-carboxymuconate semialdehyde hemiacetal dehydrogenase (ligC, K10219).
- 2-Hydroxyhepta-2,4-dienedioate <=> 2,4-Dihydroxyhept-2-enedioate. Reaction R06897: 2-Hydroxyhepta-2,4-dienedioate + H2O <=> 2,4-Dihydroxyhept-2-enedioate [EC 4.2.1.-]. Catalysed by 2-oxo-hept-3-ene-1,7-dioate hydratase (hpaH, K02509).
- 2-Oxohept-3-enedioate <=> 2,4-Dihydroxyhept-2-enedioate. Reaction R04132: 2-Oxohept-3-enedioate + H2O <=> 2,4-Dihydroxyhept-2-enedioate [EC 4.2.1.-]. Catalysed by 2-oxo-hept-3-ene-1,7-dioate hydratase (hpaH, K02509).
- Cyclohexane-1-carboxylate <=> Cyclohexane-1-carbonyl-CoA. Reaction R13299: Succinyl-CoA + Cyclohexane-1-carboxylate <=> Succinate + Cyclohexane-1-carbonyl-CoA [EC 2.3.1.315]. Catalysed by succinyl-CoA:cyclohexane-1-carboxylate CoA transferase (K27540).
- Cyclohexane-1-carbonyl-CoA <=> Cyclohex-1-ene-1-carbonyl-CoA. Reaction R10601: Cyclohexane-1-carbonyl-CoA + Electron-transferring flavoprotein <=> Cyclohex-1-ene-1-carbonyl-CoA + Reduced electron-transferring flavoprotein [EC 1.3.8.11]. Catalysed by cyclohexane-1-carbonyl-CoA dehydrogenase (K19067).
- L-Ribulose 5-phosphate <=> L-Ribulose. Reaction R02439: ATP + L-Ribulose <=> ADP + L-Ribulose 5-phosphate [EC 2.7.1.16]. Catalysed by L-ribulokinase (araB, K00853); ribulokinase (K24707).
- Methylamine <=> Formaldehyde. Reaction R00606: Methylamine + H2O + 2 Amicyanin <=> Formaldehyde + Ammonia + 2 Reduced amicyanin + 2 H+ [EC 1.4.9.1]. Catalysed by quinohemoprotein amine dehydrogenase (qhpA, K08685); methylamine dehydrogenase light chain (mauA, K15228); methylamine dehydrogenase heavy chain (mauB, K15229).
- Formaldehyde <=> Formate. Reaction R00604: Formaldehyde + NAD+ + H2O <=> Formate + NADH + H+ [EC 1.2.1.46]. Catalysed by glutathione-independent formaldehyde dehydrogenase (fdhA, K00148).
- Formaldehyde <=> Formate. Reaction R00614: 2 Formaldehyde + H2O <=> Formate + Methanol [EC 1.2.98.1]. Catalysed by formaldehyde dismutase / methanol dehydrogenase (mdo, K17067); formaldehyde dismutase (fdm, K17068).
- Formaldehyde <=> S-(Hydroxymethyl)glutathione. Reaction R06982: Glutathione + Formaldehyde <=> S-(Hydroxymethyl)glutathione [EC 4.4.1.22]. Catalysed by S-(hydroxymethyl)glutathione synthase (gfa, K03396).
- S-(Hydroxymethyl)glutathione <=> S-Formylglutathione. Reaction R06983: S-(Hydroxymethyl)glutathione + NAD+ <=> S-Formylglutathione + NADH + H+ [EC 1.1.1.284]. Catalysed by S-(hydroxymethyl)glutathione dehydrogenase / alcohol dehydrogenase (frmA, ADH5, K00121).
- S-Formylglutathione <=> Formate. Reaction R00527: S-Formylglutathione + H2O <=> Formate + Glutathione [EC 3.1.2.12]. Catalysed by S-formylglutathione hydrolase (frmB, ESD, K01070).
- 5,6,7,8-Tetrahydromethanopterin + Formaldehyde <=> 5,10-Methylenetetrahydromethanopterin. Reaction R08058: 5,6,7,8-Tetrahydromethanopterin + Formaldehyde <=> 5,10-Methylenetetrahydromethanopterin + H2O [EC 4.2.1.147]. Catalysed by 5,6,7,8-tetrahydromethanopterin hydro-lyase (fae, K10713); bifunctional enzyme Fae/Hps (fae-hps, K13812).
- Methylamine <=> N-Methyl-L-glutamate. Reaction R01586: Methylamine + L-Glutamate <=> Ammonia + N-Methyl-L-glutamate [EC 2.1.1.21]. Catalysed by methylamine---glutamate N-methyltransferase subunit A (mgsA, K22081); methylamine---glutamate N-methyltransferase subunit B (mgsB, K22082); methylamine---glutamate N-methyltransferase subunit C (mgsC, K22083).
- N-Methyl-L-glutamate <=> Formaldehyde. Reaction R00609: N-Methyl-L-glutamate + Acceptor + H2O <=> L-Glutamate + Formaldehyde + Reduced acceptor [EC 1.5.99.5]. Catalysed by methylglutamate dehydrogenase subunit A (mgdA, K22084); methylglutamate dehydrogenase subunit B (mgdB, K22085); methylglutamate dehydrogenase subunit C (mgdC, K22086); methylglutamate dehydrogenase subunit D (mgdD, K22087).
- Dimethylamine <=> Methylamine. Reaction R01588: Dimethylamine + H2O + Electron-transferring flavoprotein <=> Methylamine + Formaldehyde + Reduced electron-transferring flavoprotein [EC 1.5.8.1]. Catalysed by dimethylamine/trimethylamine dehydrogenase (dmd-tmd, K00317).
- Trimethylamine <=> Dimethylamine. Reaction R02511: Trimethylamine + H2O + Electron-transferring flavoprotein <=> Dimethylamine + Formaldehyde + Reduced electron-transferring flavoprotein [EC 1.5.8.2]. Catalysed by dimethylamine/trimethylamine dehydrogenase (dmd-tmd, K00317).
- Trimethylamine <=> Trimethylamine N-oxide. Reaction R02560: Trimethylamine + 2 Ferricytochrome c + H2O <=> Trimethylamine N-oxide + 2 Ferrocytochrome c + 2 H+ [EC 1.7.2.3]. Catalysed by trimethylamine-N-oxide reductase (cytochrome c) (torA, K07811); trimethylamine-N-oxide reductase (cytochrome c) (torZ, K07812).
- Trimethylamine N-oxide <=> Dimethylamine. Reaction R02512: Trimethylamine N-oxide <=> Dimethylamine + Formaldehyde [EC 4.1.2.32]. Catalysed by trimethylamine-oxide aldolase (tdm, K28979).
- Trimethylamine <=> Trimethylamine N-oxide. Reaction R05623: Trimethylamine + NADPH + H+ + Oxygen <=> Trimethylamine N-oxide + NADP+ + H2O [EC 1.14.13.148]. Catalysed by trimethylamine monooxygenase (tmm, K18277).
- Trimethylamine <=> Betaine. Reaction R07228: Acetyl phosphate + Trimethylamine + Thioredoxin disulfide + H2O <=> Betaine + Orthophosphate + Thioredoxin [EC 1.21.4.4]. Catalysed by glycine/sarcosine/betaine reductase complex component A (grdA, K10670); glycine/sarcosine/betaine reductase complex component C subunit alpha (grdD, K21576); glycine/sarcosine/betaine reductase complex component C subunit beta (grdC, K21577); betaine reductase complex component B subunit alpha (grdI, K21578); betaine reductase complex component B subunit beta (grdH, K21579).
- (GlcNAc)2 (Man)5 (Asn)1 <=> (GlcNAc)3 (Man)5 (Asn)1. Reaction R05983: UDP-N-acetyl-D-glucosamine + G00012 <=> UDP + G00013 [EC 2.4.1.101]. Catalysed by alpha-1,3-mannosyl-glycoprotein beta-1,2-N-acetylglucosaminyltransferase (MGAT1, K00726).
- (GalNAc)2 (GlcA)1 (S)2 <=> DWA-2. Reaction R07825: G12336 + H2O <=> DWA-2 + N-Acetylgalactosamine 4-sulfate [EC 3.2.1.35]. Catalysed by hyaluronoglucosaminidase (hya, K01197).
- D-Galacturonate <=> 1-Phospho-alpha-D-galacturonate. Reaction R01980: ATP + D-Galacturonate <=> ADP + 1-Phospho-alpha-D-galacturonate [EC 2.7.1.44]. Catalysed by galacturonokinase (GALAK, K18677).
- D-Galacturonate <=> D-Galactaro-1,5-lactone. Reaction R10841: D-Galacturonate + NAD+ <=> D-Galactaro-1,5-lactone + NADH + H+ [EC 1.1.1.203]. Catalysed by uronate dehydrogenase (udh, K18981).
- Reaction R10846: D-Galactaro-1,5-lactone <=> D-Galactaro-1,4-lactone [EC 5.4.1.4]. Catalysed by D-galactarolactone isomerase (gli, K18982).
- Reaction R10847: D-Galactaro-1,4-lactone <=> 5-Dehydro-4-deoxy-D-glucarate [EC 5.5.1.27]. Catalysed by D-galactarolactone cycloisomerase (gci, K18983).
- Acetone <=> Methyl acetate. Reaction R10704: Acetone + NADPH + H+ + Oxygen <=> Methyl acetate + NADP+ + H2O [EC 1.14.13.226]. Catalysed by acetone monooxygenase (methyl acetate-forming) (acmA, K18371).
- Methyl acetate <=> Acetate. Reaction R10705: Methyl acetate + H2O <=> Acetate + Methanol [EC 3.1.1.114]. Catalysed by methyl acetate hydrolase (acmB, K18372).
- dTDP-3-amino-2,3,6-trideoxy-4-keto-D-glucose <=> dTDP-3-amino-2,3,6-trideoxy-C-methyl-D-erythro-hexopyranos-4-ulose. Reaction R06627: dTDP-3-amino-2,3,6-trideoxy-4-keto-D-glucose + S-Adenosyl-L-methionine <=> dTDP-3-amino-2,3,6-trideoxy-C-methyl-D-erythro-hexopyranos-4-ulose + S-Adenosyl-L-homocysteine. Catalysed by methylation protein EvaC (evaC, K16437).
- Reaction R06628: dTDP-3-amino-2,3,6-trideoxy-C-methyl-D-erythro-hexopyranos-4-ulose <=> dTDP-L-4-oxovancosamine [EC 5.1.3.-]. Catalysed by 5-epimerase (evaD, eryBVII, K16438).
- dTDP-L-4-oxovancosamine <=> dTDP-L-epivancosamine. Reaction R06629: dTDP-L-4-oxovancosamine + NADPH + H+ <=> dTDP-L-epivancosamine + NADP+. Catalysed by reductase EvaE (evaE, K16439).
- Reaction R06630: dTDP-L-4-oxovancosamine <=> dTDP-L-vancosamine. Catalysed by reductase VcaE (vcaE, K18836).
- Molybdoenzyme molybdenum cofactor <=> Guanylyl molybdenum cofactor. Reaction R11581: Molybdoenzyme molybdenum cofactor + GTP <=> Guanylyl molybdenum cofactor + Diphosphate [EC 2.7.7.77]. Catalysed by molybdenum cofactor guanylyltransferase (mobA, K03752); molybdopterin-guanine dinucleotide biosynthesis protein (mobAB, K13818).
- Molybdoenzyme molybdenum cofactor <=> Cytidylyl molybdenum cofactor. Reaction R11582: Molybdoenzyme molybdenum cofactor + CTP <=> Cytidylyl molybdenum cofactor + Diphosphate [EC 2.7.7.76]. Catalysed by molybdenum cofactor cytidylyltransferase (mocA, K07141).
- Molybdoenzyme molybdenum cofactor <=> Thio-molybdenum cofactor. Reaction R11583: Molybdoenzyme molybdenum cofactor + L-Cysteine + Reduced acceptor + H+ <=> Thio-molybdenum cofactor + L-Alanine + H2O + Acceptor [EC 2.8.1.9]. Catalysed by molybdenum cofactor sulfurtransferase (ABA3, K15631).
- Protodeoxyviolaceinic acid <=> Protoviolaceinic acid. Reaction R11158: Protodeoxyviolaceinic acid + NADH + H+ + Oxygen <=> Protoviolaceinic acid + NAD+ + H2O [EC 1.14.13.217]. Catalysed by protodeoxyviolaceinate monooxygenase (vioD, K20089).
- Protoviolaceinic acid <=> Violaceinic acid. Reaction R11373: Protoviolaceinic acid + Oxygen + NADH + H+ <=> Violaceinic acid + NAD+ + H2O [EC 1.14.13.224]. Catalysed by violacein synthase (vioC, K20090).
- (Z)-3-Ureidoacrylate peracid <=> Ureidoacrylate. Reaction R09981: (Z)-3-Ureidoacrylate peracid + NADH + H+ <=> Ureidoacrylate + NAD+ + H2O. Non-enzymatic.
- Ureidoacrylate <=> Aminoacrylate. Reaction R09980: Ureidoacrylate + H2O <=> Aminoacrylate + Carbamate [EC 3.5.1.110]. Catalysed by ureidoacrylate peracid hydrolase (rutB, K09020).
- Sarcosine <=> Betaine. Reaction R10061: 2 S-Adenosyl-L-methionine + Sarcosine <=> 2 S-Adenosyl-L-homocysteine + Betaine [EC 2.1.1.157]. Catalysed by sarcosine/dimethylglycine N-methyltransferase (sdmt, K18897); glycine/sarcosine/dimethylglycine N-methyltransferase (gsmt-sdmt, K24071).
- Dopamine <=> 3,4-Dihydroxyphenylacetaldehyde. Reaction R04300: Dopamine + H2O + Oxygen <=> 3,4-Dihydroxyphenylacetaldehyde + Ammonia + Hydrogen peroxide [EC 1.4.3.21, 1.4.3.4, 1.4.9.2, 1.4.3.-]. Catalysed by monoamine oxidase (MAO, aofH, K00274); primary-amine oxidase (AOC3, AOC2, K00276); aralkylamine dehydrogenase light chain (aauA, K13371); aralkylamine dehydrogenase heavy chain (aauB, K13372); tyramine oxidase subunit A (tynA, K25271); tyramine oxidase subunit B (tynB, K25272).
- Dopamine <=> 3-Methoxytyramine. Reaction R04301: S-Adenosyl-L-methionine + Dopamine <=> S-Adenosyl-L-homocysteine + 3-Methoxytyramine [EC 2.1.1.6]. Catalysed by catechol O-methyltransferase (COMT, TOMT, K00545).
- 3-Methoxytyramine <=> 3-Methoxy-4-hydroxyphenylacetaldehyde. Reaction R04890: 3-Methoxytyramine + H2O + Oxygen <=> 3-Methoxy-4-hydroxyphenylacetaldehyde + Hydrogen peroxide + Ammonia [EC 1.4.3.4]. Catalysed by monoamine oxidase (MAO, aofH, K00274).
- 3-Methoxy-4-hydroxyphenylacetaldehyde <=> Homovanillate. Reaction R04888: 3-Methoxy-4-hydroxyphenylacetaldehyde + NAD+ + H2O <=> Homovanillate + NADH + H+ [EC 1.2.1.5]. Catalysed by aldehyde dehydrogenase (NAD(P)+) (ALDH3, K00129).
- Homovanillate <=> 3,4-Dihydroxyphenylacetate. Reaction R03304: S-Adenosyl-L-methionine + 3,4-Dihydroxyphenylacetate <=> S-Adenosyl-L-homocysteine + Homovanillate [EC 2.1.1.6]. Catalysed by catechol O-methyltransferase (COMT, TOMT, K00545).
- 3-Methoxy-4-hydroxyphenylacetaldehyde <=> Homovanillate. Reaction R04889: 3-Methoxy-4-hydroxyphenylacetaldehyde + NADP+ + H2O <=> Homovanillate + NADPH + H+ [EC 1.2.1.5]. Catalysed by aldehyde dehydrogenase (NAD(P)+) (ALDH3, K00129).
- gamma-L-Glutamyl-L-cysteine <=> Bis-gamma-glutamylcystine. Reaction R02742: 2 gamma-L-Glutamyl-L-cysteine + NADP+ <=> Bis-gamma-glutamylcystine + NADPH + H+ [EC 1.8.1.13]. Catalysed by bis-gamma-glutamylcystine reductase (K03423).
- Reaction R02743: gamma-L-Glutamyl-L-cysteine <=> 5-Oxoproline + L-Cysteine [EC 4.3.2.9]. Catalysed by gamma-glutamylcyclotransferase (GGCT, K00682); gamma-glutamylcyclotransferase, plant (GGCT, K22596).
- 5-Oxoproline <=> L-Glutamate. Reaction R00251: ATP + 5-Oxoproline + 2 H2O <=> ADP + Orthophosphate + L-Glutamate [EC 3.5.2.9]. Catalysed by 5-oxoprolinase (ATP-hydrolysing) (OPLAH, OXP1, K01469); 5-oxoprolinase (ATP-hydrolysing) subunit A (pxpA, K07160); 5-oxoprolinase (ATP-hydrolysing) subunit B (pxpB, K23123); 5-oxoprolinase (ATP-hydrolysing) subunit C (pxpC, K23124).
- Ergothioneine <=> Thiourocanic acid. Reaction R04877: Ergothioneine <=> Thiourocanic acid + Trimethylamine.
- Reaction R12586: UDP-2,3-diacetamido-2,3-dideoxy-alpha-D-mannuronate <=> UDP-2,3-dideoxy-2-acetamido-3-acetamidino-alpha-D-mannuronic acid. Catalysed by aminotransferase (wbpG, K24326).
- Reaction R05516: dTDP-L-rhamnose <=> dTDP-L-dihydrostreptose.
- dTDP-L-dihydrostreptose <=> O-(1->4)-alpha-L-Dihydrostreptosyl-streptidine 6-phosphate. Reaction R04222: dTDP-L-dihydrostreptose + Streptidine 6-phosphate <=> dTDP + O-(1->4)-alpha-L-Dihydrostreptosyl-streptidine 6-phosphate [EC 2.4.2.27]. Catalysed by dTDP-dihydrostreptose-streptidine-6-phosphate dihydrostreptosyltransferase (K04341).
- O-(1->4)-alpha-L-Dihydrostreptosyl-streptidine 6-phosphate <=> Dihydrostreptomycin 6-phosphate. Reaction R06365: O-(1->4)-alpha-L-Dihydrostreptosyl-streptidine 6-phosphate + NDP-N-methyl-L-glucosamine <=> Dihydrostreptomycin 6-phosphate + NDP.
- Dihydrostreptomycin 6-phosphate <=> Streptomycin 6-phosphate. Reaction R05515: Streptomycin 6-phosphate + NADH + H+ <=> Dihydrostreptomycin 6-phosphate + NAD+.
- Streptomycin 6-phosphate <=> Streptomycin. Reaction R02225: ATP + Streptomycin <=> ADP + Streptomycin 6-phosphate [EC 2.7.1.72]. Catalysed by streptomycin 6-kinase (aphD, strA, K12570).
- Streptomycin 6-phosphate <=> Streptomycin. Reaction R02228: Streptomycin 6-phosphate + H2O <=> Streptomycin + Orthophosphate [EC 3.1.3.39]. Catalysed by streptomycin-6-phosphatase (strK, K04342).
- Reaction R13556: Acrylic acid <=> Propanoate [EC 1.3.-.-]. Catalysed by acrylate reductase flavoprotein subunit (ardA, K28483); acrylate reductase cytochrome subunit (ardB, K28484).
- Propanoate <=> Propanoyl-CoA. Reaction R00920: ATP + Propanoate + CoA <=> ADP + Orthophosphate + Propanoyl-CoA [EC 6.2.1.13]. Catalysed by acetate---CoA ligase (ADP-forming) subunit alpha (acdA, K01905); acetate---CoA ligase (ADP-forming) subunit beta (acdB, K22224); acetate---CoA ligase (ADP-forming) (acdAB, K24012).
- Propanoate <=> Propanoyl-CoA. Reaction R00925: ATP + Propanoate + CoA <=> AMP + Diphosphate + Propanoyl-CoA [EC 6.2.1.1, 6.2.1.17]. Catalysed by acetyl-CoA synthetase (ACSS1_2, acs, K01895); propionyl-CoA synthetase (ACSS3, prpE, K01908).
- Propanoate <=> Propanoyl-CoA. Reaction R00928: Acetyl-CoA + Propanoate <=> Acetate + Propanoyl-CoA [EC 2.8.3.1]. Catalysed by propionate CoA-transferase (pct, K01026).
- Propanoate <=> Propanoyl phosphate. Reaction R01353: ATP + Propanoate <=> ADP + Propanoyl phosphate [EC 2.7.2.1, 2.7.2.15]. Catalysed by acetate kinase (ackA, K00925); propionate kinase (tdcD, K00932); propionate kinase (pduW, K19697).
- Propanoate <=> Acrylic acid. Reaction R13136: Propanoate + NAD+ <=> Acrylic acid + NADH + H+ [EC 1.3.1.125]. Catalysed by acrylate reductase (ard, K26355).
- D-Galactosamine 6-phosphate <=> D-Tagatose 6-phosphate. Reaction R08365: D-Galactosamine 6-phosphate + H2O <=> D-Tagatose 6-phosphate + Ammonia [EC 3.5.99.-]. Catalysed by D-galactosamine 6-phosphate deaminase/isomerase (agaS, K02082).
- D-Tagatose 6-phosphate <=> D-Tagatose 1,6-bisphosphate. Reaction R03236: D-Tagatose 6-phosphate + ATP <=> D-Tagatose 1,6-bisphosphate + ADP [EC 2.7.1.11, 2.7.1.144, 2.7.1.56]. Catalysed by 6-phosphofructokinase 1 (pfkA, PFK, K00850); tagatose 6-phosphate kinase (lacC, K00917); 6-phosphofructokinase 2 (pfkB, K16370); ATP-dependent phosphofructokinase / diphosphate-dependent phosphofructokinase (pfk, pfp, K21071).
- D-Tagatose 1,6-bisphosphate <=> D-Glyceraldehyde 3-phosphate. Reaction R01069: D-Tagatose 1,6-bisphosphate <=> Glycerone phosphate + D-Glyceraldehyde 3-phosphate [EC 4.1.2.40]. Catalysed by tagatose 1,6-diphosphate aldolase (lacD, K01635); tagatose 1,6-diphosphate aldolase GatY/KbaY (gatY-kbaY, K08302); D-tagatose-1,6-bisphosphate aldolase subunit GatZ/KbaZ (gatZ-kbaZ, K16371).
- D-Tagatose 6-phosphate <=> D-Tagatose 1,6-bisphosphate. Reaction R03237: CTP + D-Tagatose 6-phosphate <=> CDP + D-Tagatose 1,6-bisphosphate [EC 2.7.1.11]. Catalysed by 6-phosphofructokinase 1 (pfkA, PFK, K00850); 6-phosphofructokinase 2 (pfkB, K16370).
- D-Tagatose 6-phosphate <=> D-Tagatose 1,6-bisphosphate. Reaction R03238: UTP + D-Tagatose 6-phosphate <=> UDP + D-Tagatose 1,6-bisphosphate [EC 2.7.1.11]. Catalysed by 6-phosphofructokinase 1 (pfkA, PFK, K00850); 6-phosphofructokinase 2 (pfkB, K16370).
- D-Tagatose 6-phosphate <=> D-Tagatose 1,6-bisphosphate. Reaction R03239: ITP + D-Tagatose 6-phosphate <=> IDP + D-Tagatose 1,6-bisphosphate [EC 2.7.1.11]. Catalysed by 6-phosphofructokinase 1 (pfkA, PFK, K00850); 6-phosphofructokinase 2 (pfkB, K16370).
- Reaction R11623: D-Tagatose 6-phosphate <=> D-Fructose 6-phosphate [EC 5.1.3.40]. Catalysed by D-tagatose 6-phosphate 4-epimerase (tag6PK, K21622).
- D-myo-Inositol 1,4,5-trisphosphate <=> 1D-myo-Inositol 1,4-bisphosphate. Reaction R03394: D-myo-Inositol 1,4,5-trisphosphate + H2O <=> 1D-myo-Inositol 1,4-bisphosphate + Orthophosphate [EC 3.1.3.56]. Catalysed by inositol polyphosphate 5-phosphatase INPP5A (INPP5A, K01106); type I inositol polyphosphate 5-phosphatase IP5P1/2 (IP5P1_2, K24221); inositol polyphosphate 5-phosphatase INPP5J/K (INPP5J_K, K24222).
- 1D-myo-Inositol 1,4-bisphosphate <=> myo-Inositol 4-phosphate. Reaction R03393: 1D-myo-Inositol 1,4-bisphosphate + H2O <=> myo-Inositol 4-phosphate + Orthophosphate [EC 3.1.3.57]. Catalysed by inositol polyphosphate 1-phosphatase (INPP1, K01107); 3'(2'), 5'-bisphosphate nucleotidase / inositol polyphosphate 1-phosphatase (SAL, K15422).
- myo-Inositol 4-phosphate <=> myo-Inositol. Reaction R01186: myo-Inositol 4-phosphate + H2O <=> myo-Inositol + Orthophosphate [EC 3.1.3.25]. Catalysed by myo-inositol-1(or 4)-monophosphatase (IMPA, suhB, K01092); inositol-phosphate phosphatase / L-galactose 1-phosphate phosphatase (VTC4, K10047); inositol-phosphate phosphatase / L-galactose 1-phosphate phosphatase / histidinol-phosphatase (IMPL2, K18649).
- D-myo-Inositol 1,4,5-trisphosphate <=> 1D-myo-Inositol 1,3,4,5-tetrakisphosphate. Reaction R03434: 1D-myo-Inositol 1,3,4,5-tetrakisphosphate + H2O <=> D-myo-Inositol 1,4,5-trisphosphate + Orthophosphate [EC 3.1.3.62]. Catalysed by multiple inositol-polyphosphate phosphatase / 2,3-bisphosphoglycerate 3-phosphatase (MINPP1, K03103).
- 1D-myo-Inositol 1,3,4,5-tetrakisphosphate <=> 1D-myo-Inositol 1,3,4-trisphosphate. Reaction R03428: ATP + 1D-myo-Inositol 1,3,4-trisphosphate <=> ADP + 1D-myo-Inositol 1,3,4,5-tetrakisphosphate [EC 2.7.1.159]. Catalysed by inositol-1,3,4-trisphosphate 5/6-kinase / inositol-tetrakisphosphate 1-kinase (ITPK1, K00913); inositol-1,3,4-trisphosphate 5/6-kinase (ITPK4, K01765).
- D-myo-Inositol 1,4,5-trisphosphate <=> 1D-myo-Inositol 1,4,5,6-tetrakisphosphate. Reaction R05800: ATP + D-myo-Inositol 1,4,5-trisphosphate <=> ADP + 1D-myo-Inositol 1,4,5,6-tetrakisphosphate [EC 2.7.1.151]. Catalysed by inositol-polyphosphate multikinase (IPMK, IPK2, K00915).
- 1D-myo-Inositol 1,4,5,6-tetrakisphosphate <=> 1D-myo-Inositol 1,3,4,5,6-pentakisphosphate. Reaction R05801: ATP + 1D-myo-Inositol 1,4,5,6-tetrakisphosphate <=> ADP + 1D-myo-Inositol 1,3,4,5,6-pentakisphosphate [EC 2.7.1.151]. Catalysed by inositol-polyphosphate multikinase (IPMK, IPK2, K00915).
- 1D-myo-Inositol 3-phosphate <=> myo-Inositol. Reaction R07279: ATP + myo-Inositol <=> ADP + 1D-myo-Inositol 3-phosphate [EC 2.7.1.64]. Catalysed by 1D-myo-inositol 3-kinase (MIK, K19517).
- 1D-myo-Inositol 3-phosphate <=> CDP-1L-myo-inositol. Reaction R09669: CTP + 1D-myo-Inositol 3-phosphate <=> Diphosphate + CDP-1L-myo-inositol [EC 2.7.7.74]. Catalysed by 1L-myo-inositol 1-phosphate cytidylyltransferase (ipct, K07281); 1L-myo-inositol 1-phosphate cytidylyltransferase / CDP-L-myo-inositol myo-inositolphosphotransferase (K23992).
- CDP-1L-myo-inositol <=> Bis(1L-myo-inositol)-3,1'-phosphate 1-phosphate. Reaction R09670: CDP-1L-myo-inositol + 1D-myo-Inositol 3-phosphate <=> CMP + Bis(1L-myo-inositol)-3,1'-phosphate 1-phosphate [EC 2.7.8.34]. Catalysed by CDP-L-myo-inositol myo-inositolphosphotransferase (dipps, K07291); 1L-myo-inositol 1-phosphate cytidylyltransferase / CDP-L-myo-inositol myo-inositolphosphotransferase (K23992).
- Glycerone <=> Glycerone phosphate. Reaction R01012: Phosphoenolpyruvate + Glycerone <=> Pyruvate + Glycerone phosphate [EC 2.7.1.121]. Catalysed by phosphoenolpyruvate---glycerone phosphotransferase subunit DhaK (dhaK, K05878); phosphoenolpyruvate---glycerone phosphotransferase subunit DhaL (dhaL, K05879); phosphoenolpyruvate---glycerone phosphotransferase subunit DhaM (dhaM, K05881).
- Glycerone <=> Glycerol. Reaction R01034: Glycerol + NAD+ <=> Glycerone + NADH + H+ [EC 1.1.1.6]. Catalysed by glycerol dehydrogenase (gldA, K00005); glycerol dehydrogenase (golD, K22251).
- Glycerone <=> Glycerol. Reaction R01039: Glycerol + NADP+ <=> Glycerone + NADPH + H+ [EC 1.1.1.156]. Catalysed by glycerol 2-dehydrogenase (NADP+) (GCY1, K18097).
- Agmatine <=> N-Carbamoylputrescine. Reaction R01416: Agmatine + H2O <=> N-Carbamoylputrescine + Ammonia [EC 3.5.3.12]. Catalysed by agmatine deiminase (aguA, K10536).
- N-Carbamoylputrescine <=> Putrescine. Reaction R01152: N-Carbamoylputrescine + H2O <=> Putrescine + CO2 + Ammonia [EC 3.5.1.53]. Catalysed by N-carbamoylputrescine amidase (aguB, K12251).
- Putrescine <=> 4-Aminobutyraldehyde. Reaction R01151: Putrescine + Oxygen + H2O <=> 4-Aminobutyraldehyde + Ammonia + Hydrogen peroxide [EC 1.4.3.10, 1.4.3.22]. Catalysed by putrescine oxidase (puo, K03343); diamine oxidase (AOC1, ABP1, K11182).
- 4-Aminobutyraldehyde <=> 4-Aminobutanoate. Reaction R01986: 4-Aminobutyraldehyde + NADP+ + H2O <=> 4-Aminobutanoate + NADPH + H+ [EC 1.2.1.3]. Catalysed by aldehyde dehydrogenase (NAD+) (ALDH, K00128); aldehyde dehydrogenase family 9 member A1 (ALDH9A1, K00149); aldehyde dehydrogenase family 7 member A1 (ALDH7A1, K14085).
- 4-Aminobutyraldehyde <=> 4-Aminobutanoate. Reaction R02549: 4-Aminobutyraldehyde + NAD+ + H2O <=> 4-Aminobutanoate + NADH + H+ [EC 1.2.1.19, 1.2.1.3, 1.2.1.-]. Catalysed by aldehyde dehydrogenase (NAD+) (ALDH, K00128); aminobutyraldehyde dehydrogenase (prr, K00137); aldehyde dehydrogenase family 9 member A1 (ALDH9A1, K00149); 4-guanidinobutyraldehyde dehydrogenase / NAD-dependent aldehyde dehydrogenase (kauB, K12254); aldehyde dehydrogenase family 7 member A1 (ALDH7A1, K14085).
- Putrescine <=> N-Methylputrescine. Reaction R01153: S-Adenosyl-L-methionine + Putrescine <=> S-Adenosyl-L-homocysteine + N-Methylputrescine [EC 2.1.1.53]. Catalysed by putrescine N-methyltransferase (PMT, K05353).
- N-Methylputrescine <=> 1-Methylpyrrolinium. Reaction R04027: N-Methylputrescine + Oxygen + H+ <=> 1-Methylpyrrolinium + Hydrogen peroxide + Ammonia [EC 1.4.3.21]. Catalysed by primary-amine oxidase (AOC3, AOC2, K00276).
- Putrescine <=> N-Acetylputrescine. Reaction R01154: Acetyl-CoA + Putrescine <=> CoA + N-Acetylputrescine [EC 2.3.1.57]. Catalysed by diamine N-acetyltransferase (speG, SAT, K00657).
- Putrescine <=> 4-Aminobutyraldehyde. Reaction R01155: Putrescine + 2-Oxoglutarate <=> 4-Aminobutyraldehyde + L-Glutamate [EC 2.6.1.29, 2.6.1.82]. Catalysed by putrescine aminotransferase (patA, K09251).
- Putrescine <=> 4-Aminobutyraldehyde. Reaction R08714: Putrescine + Pyruvate <=> 4-Aminobutyraldehyde + L-Alanine [EC 2.6.1.113, 2.6.1.-]. Catalysed by putrescine---pyruvate transaminase (spuC, K12256).
- Putrescine <=> Carboxyspermidine. Reaction R09079: Putrescine + L-Aspartate 4-semialdehyde + NADPH + H+ <=> Carboxyspermidine + H2O + NADP+ [EC 1.5.1.43]. Catalysed by carboxynorspermidine synthase (cansdh, K13746).
- Carboxyspermidine <=> Spermidine. Reaction R09081: Carboxyspermidine <=> Spermidine + CO2 [EC 4.1.1.96]. Catalysed by carboxynorspermidine decarboxylase (nspC, K13747).
- Spermidine <=> 1,3-Diaminopropane + 4-Aminobutyraldehyde. Reaction R01914: Spermidine + Oxygen + H2O <=> 1,3-Diaminopropane + 4-Aminobutyraldehyde + Hydrogen peroxide [EC 1.5.3.14, 1.5.99.6]. Catalysed by spermidine dehydrogenase (spdH, K00316); polyamine oxidase (MPAO, PAO1, K13366).
- Spermidine <=> 1,3-Diaminopropane + 4-Aminobutyraldehyde. Reaction R01915: Spermidine + Acceptor + H2O <=> 1,3-Diaminopropane + 4-Aminobutyraldehyde + Reduced acceptor [EC 1.5.99.6]. Catalysed by spermidine dehydrogenase (spdH, K00316).
- Spermidine <=> Spermine. Reaction R02869: S-Adenosylmethioninamine + Spermidine <=> 5'-Methylthioadenosine + Spermine [EC 2.5.1.22]. Catalysed by spermine synthase (SMS, K00802).
- Spermidine <=> Putrescine. Reaction R09077: Spermidine + Oxygen + H2O <=> Putrescine + 3-Aminopropanal + Hydrogen peroxide [EC 1.5.3.17]. Catalysed by polyamine oxidase (FMS1, K13367); polyamine oxidase (PAO4, PAO3, K17839).
- Putrescine <=> p-Coumaroylputrescine. Reaction R09256: p-Coumaroyl-CoA + Putrescine <=> CoA + p-Coumaroylputrescine [EC 2.3.1.-]. Catalysed by agmatine coumaroyltransferase (ACT, K14329).
- Putrescine <=> Feruloylputrescine. Reaction R09257: Feruloyl-CoA + Putrescine <=> CoA + Feruloylputrescine [EC 2.3.1.-]. Catalysed by agmatine coumaroyltransferase (ACT, K14329).
- Agmatine <=> p-Coumaroylagmatine. Reaction R01617: p-Coumaroyl-CoA + Agmatine <=> p-Coumaroylagmatine + CoA [EC 2.3.1.64]. Catalysed by agmatine coumaroyltransferase (ACT, K14329).
- p-Coumaroylagmatine <=> Hordatine A. Reaction R12993: 2 p-Coumaroylagmatine <=> Hordatine A.
- Agmatine <=> Feruloylagmatine. Reaction R09255: Feruloyl-CoA + Agmatine <=> CoA + Feruloylagmatine [EC 2.3.1.64]. Catalysed by agmatine coumaroyltransferase (ACT, K14329).
- Feruloylagmatine <=> Hordatine B. Reaction R12994: 2 Feruloylagmatine <=> Hordatine B.
- Agmatine <=> N1-[(S)-3-amino-3-carboxypropyl]agmatine. Reaction R13291: N1-[(S)-3-amino-3-carboxypropyl]agmatine + NADP+ + H2O <=> Agmatine + L-Aspartate 4-semialdehyde + NADPH + H+ [EC 1.5.1.55]. Catalysed by carboxyaminopropylagmatine dehydrogenase (capadh, K27502).
- N1-[(S)-3-amino-3-carboxypropyl]agmatine <=> N1-(3-Aminopropyl)agmatine. Reaction R13284: N1-[(S)-3-amino-3-carboxypropyl]agmatine <=> N1-(3-Aminopropyl)agmatine + CO2 [EC 4.1.1.127]. Catalysed by carboxyaminopropylagmatine decarboxylase (capadc, K27684).
- N1-(3-Aminopropyl)agmatine <=> Spermidine. Reaction R10347: N1-(3-Aminopropyl)agmatine + H2O <=> Spermidine + Urea [EC 3.5.3.24]. Catalysed by N1-aminopropylagmatine ureohydrolase (apauh, K27683).
- 5-Hydroxy-L-tryptophan <=> 5-Hydroxyindolepyruvate. Reaction R02700: 5-Hydroxy-L-tryptophan + 2-Oxoglutarate <=> 5-Hydroxyindolepyruvate + L-Glutamate [EC 2.6.1.27]. Catalysed by tryptophan aminotransferase (Tam1, K14265).
- 5-Hydroxy-L-tryptophan <=> 5-Hydroxy-N-formylkynurenine. Reaction R02702: 5-Hydroxy-L-tryptophan + Oxygen <=> 5-Hydroxy-N-formylkynurenine [EC 1.13.11.52]. Catalysed by indoleamine 2,3-dioxygenase (IDO, INDO, K00463).
- 5-Hydroxy-N-formylkynurenine <=> 5-Hydroxykynurenine. Reaction R04911: 5-Hydroxy-N-formylkynurenine + H2O <=> 5-Hydroxykynurenine + Formate [EC 3.5.1.9]. Catalysed by arylformamidase (AFMID, K01432); arylformamidase (kynB, K07130); kynurenine formamidase (BNA7, K14263).
- L-Noradrenaline <=> 3,4-Dihydroxymandelaldehyde. Reaction R02532: L-Noradrenaline + H2O + Oxygen <=> 3,4-Dihydroxymandelaldehyde + Ammonia + Hydrogen peroxide [EC 1.4.3.4]. Catalysed by monoamine oxidase (MAO, aofH, K00274).
- 3,4-Dihydroxymandelaldehyde <=> L-Adrenaline. Reaction R02919: L-Adrenaline + H2O + Oxygen <=> 3,4-Dihydroxymandelaldehyde + Methylamine + Hydrogen peroxide [EC 1.4.3.4]. Catalysed by monoamine oxidase (MAO, aofH, K00274).
- L-Adrenaline <=> L-Metanephrine. Reaction R02920: S-Adenosyl-L-methionine + L-Adrenaline <=> S-Adenosyl-L-homocysteine + L-Metanephrine [EC 2.1.1.6]. Catalysed by catechol O-methyltransferase (COMT, TOMT, K00545).
- L-Metanephrine <=> 3-Methoxy-4-hydroxyphenylglycolaldehyde. Reaction R04894: L-Metanephrine + H2O + Oxygen <=> 3-Methoxy-4-hydroxyphenylglycolaldehyde + Hydrogen peroxide + Methylamine [EC 1.4.3.4]. Catalysed by monoamine oxidase (MAO, aofH, K00274).
- 3-Methoxy-4-hydroxyphenylglycolaldehyde <=> 3-Methoxy-4-hydroxymandelate. Reaction R04891: 3-Methoxy-4-hydroxyphenylglycolaldehyde + NAD+ + H2O <=> 3-Methoxy-4-hydroxymandelate + NADH + H+ [EC 1.2.1.5]. Catalysed by aldehyde dehydrogenase (NAD(P)+) (ALDH3, K00129).
- 3-Methoxy-4-hydroxyphenylglycolaldehyde <=> 3-Methoxy-4-hydroxymandelate. Reaction R04892: 3-Methoxy-4-hydroxyphenylglycolaldehyde + NADP+ + H2O <=> 3-Methoxy-4-hydroxymandelate + NADPH + H+ [EC 1.2.1.5]. Catalysed by aldehyde dehydrogenase (NAD(P)+) (ALDH3, K00129).
- 3,4-Dihydroxymandelaldehyde <=> 3,4-Dihydroxyphenylethyleneglycol. Reaction R04880: 3,4-Dihydroxyphenylethyleneglycol + NAD+ <=> 3,4-Dihydroxymandelaldehyde + NADH + H+ [EC 1.1.1.1]. Catalysed by alcohol dehydrogenase (ADH, K00001); S-(hydroxymethyl)glutathione dehydrogenase / alcohol dehydrogenase (frmA, ADH5, K00121); acetaldehyde dehydrogenase / alcohol dehydrogenase (adhE, K04072); alcohol dehydrogenase 1/7 (ADH1_7, K13951); alcohol dehydrogenase 6 (ADH6, K13952); alcohol dehydrogenase, propanol-preferring (adhP, K13953); alcohol dehydrogenase (yiaY, K13954); alcohol dehydrogenase 4 (ADH4, K13980); alcohol dehydrogenase class-P (ADH1, K18857).
- 3,4-Dihydroxyphenylethyleneglycol <=> 3-Methoxy-4-hydroxyphenylethyleneglycol. Reaction R04881: S-Adenosyl-L-methionine + 3,4-Dihydroxyphenylethyleneglycol <=> S-Adenosyl-L-homocysteine + 3-Methoxy-4-hydroxyphenylethyleneglycol [EC 2.1.1.6]. Catalysed by catechol O-methyltransferase (COMT, TOMT, K00545).
- 3,4-Dihydroxymandelaldehyde <=> 3,4-Dihydroxymandelate. Reaction R04882: 3,4-Dihydroxymandelaldehyde + NAD+ + H2O <=> 3,4-Dihydroxymandelate + NADH + H+ [EC 1.2.1.5]. Catalysed by aldehyde dehydrogenase (NAD(P)+) (ALDH3, K00129).
- 3,4-Dihydroxymandelate <=> 3-Methoxy-4-hydroxymandelate. Reaction R04887: S-Adenosyl-L-methionine + 3,4-Dihydroxymandelate <=> S-Adenosyl-L-homocysteine + 3-Methoxy-4-hydroxymandelate [EC 2.1.1.6]. Catalysed by catechol O-methyltransferase (COMT, TOMT, K00545).
- 3,4-Dihydroxymandelaldehyde <=> 3,4-Dihydroxymandelate. Reaction R04883: 3,4-Dihydroxymandelaldehyde + NADP+ + H2O <=> 3,4-Dihydroxymandelate + NADPH + H+ [EC 1.2.1.5]. Catalysed by aldehyde dehydrogenase (NAD(P)+) (ALDH3, K00129).
- L-Noradrenaline <=> L-Normetanephrine. Reaction R02534: S-Adenosyl-L-methionine + L-Noradrenaline <=> S-Adenosyl-L-homocysteine + L-Normetanephrine [EC 2.1.1.6]. Catalysed by catechol O-methyltransferase (COMT, TOMT, K00545).
- L-Normetanephrine <=> 3-Methoxy-4-hydroxyphenylglycolaldehyde. Reaction R04893: L-Normetanephrine + H2O + Oxygen <=> 3-Methoxy-4-hydroxyphenylglycolaldehyde + Ammonia + Hydrogen peroxide [EC 1.4.3.4]. Catalysed by monoamine oxidase (MAO, aofH, K00274).
- Guanidinoacetate <=> Phosphoguanidinoacetate. Reaction R02575: ATP + Guanidinoacetate <=> ADP + Phosphoguanidinoacetate [EC 2.7.3.1]. Enzyme: guanidinoacetate kinase.
- Creatine <=> Sarcosine. Reaction R01566: Creatine + H2O <=> Sarcosine + Urea [EC 3.5.3.3]. Catalysed by creatinase (K08688).
- Creatinine <=> Creatine. Reaction R01884: Creatinine + H2O <=> Creatine [EC 3.5.2.10]. Catalysed by creatinine amidohydrolase (K01470).
- Creatinine <=> N-Methylhydantoin. Reaction R02922: Creatinine + H2O <=> N-Methylhydantoin + Ammonia [EC 3.5.4.21]. Catalysed by cytosine/creatinine deaminase (codA, K01485); cytosine/creatinine deaminase (FCY1, K03365).
